# References for The Periodic Mesoporous Organosilica (PMO) Family (TC 1.D.315)

Zeng, H., S. Zhou, X. Zhang, Q. Liang, M. Yan, Y. Xu, Y. Guo, X. Hu, L. Jiang, and B. Kong. (2024). Super-assembled periodic mesoporous organosilica membranes with hierarchical channels for efficient glutathione sensing. Analyst 149: 3522-3529.